Reaction: 3'-hydroxy-iso-delta-4',5'-hydroxy acid form of lovastatin [side 1] = 3'-hydroxy-iso-delta-4',5'-hydroxy acid form of lovastatin [side 2]
Mass and charge balanced. Transport between compartments.
Compounds:
- 3'-hydroxy-iso-delta-4',5'-hydroxy acid form of lovastatin (MNXM744762; biggM:isolvstacid), C24H38O7, charge 0, SMILES CCC(C)C(=O)OC1CC(C)=CC2=CC(O)C(C)C(CCC(O)CC(O)CC(=O)O)C21

The same reaction in each source database:
- BiGG: 3'-hydroxy-iso-delta-4',5'-hydroxy acid form of lovastatin [model boundary] = 3'-hydroxy-iso-delta-4',5'-hydroxy acid form of lovastatin [extracellular]

Names: Exchange reaction for 3-hydroxy-iso-delta-4,5-hydroxy acid form of lovastatin in bile

Source identifiers: BiGG EX_isolvstacid_e
MetaNetX MNXR156862
